pulmonary_fluid_dynamics_model (CellML model, repository biosimulations/biosimulations-physiome)

This is a highly simplified analysis of pulmonary fluid dynamics. In general, the gel portion of the pulmonary fluid is ignored, so that the pulmonary fluid volume (VPF) is in reality an approximation of the amount of fluid that is relatively freely mobile. Though this fluid is called "interstitial fluid," it includes fluid in the respiratory passages. Likewise, the pressure-volume curve of the pulmonary interstitium is highly simplified, as well as the control of lymph flow. Nevertheless, for many purposes, this simplified analysis serves quite well.
Encapsulation grouping component containing all the components in the Pulmonary Fluid Dynamics Model. The inputs and outputs of the Pulmonary Fluid Dynamics Model must be passed by this component.
PD1, PD2, PD2A, and PD3: Calculation of pulmonary capillary pressure (PCP) from the pulmonary arterial pressure (PPA) and left atrial pressure (PLA), and also from the vascular resistances in the arterial (RPA) and venous (RPV) sides of the pulmonary capillaries. The arterial resistance is set to be 1.6 times the venous resistance.
PD1, PD2, PD2A, and PD3: Calculation of pulmonary capillary pressure (PCP) from the pulmonary arterial pressure (PPA) and left atrial pressure (PLA), and also from the vascular resistances in the arterial (RPA) and venous (RPV) sides of the pulmonary capillaries. The arterial resistance is set to be 1.6 times the venous resistance.
PD4: The pressure gradient across the pulmonary capillary membrane (PGRPCM) is equal to the pulmonary capillary pressure (PCP), plus the colloid osmotic pressure of the pulmonary interstitial fluid (POS), minus the pulmonary interstitial fluid pressure (PPI), minus the plasma colloid osmotic pressure (PPC). PD5: Rate of filtration of fluid outward through the pulmonary capillary membranes into the interstitium (PFI) is equal to the pressure gradient across the pulmonary capillary membrane (PGRPCM) times the pulmonary capillary filtration coefficient (CPF).
PD4: The pressure gradient across the pulmonary capillary membrane (PGRPCM) is equal to the pulmonary capillary pressure (PCP), plus the colloid osmotic pressure of the pulmonary interstitial fluid (POS), minus the pulmonary interstitial fluid pressure (PPI), minus the plasma colloid osmotic pressure (PPC). PD5: Rate of filtration of fluid outward through the pulmonary capillary membranes into the interstitium (PFI) is equal to the pressure gradient across the pulmonary capillary membrane (PGRPCM) times the pulmonary capillary filtration coefficient (CPF).

Component pulmonary_capillary_pressure
  PCP = (PPA - PLA) * RPV / (RPV + RPA) + PLA
Component fluid_filtration_into_pulmonary_interstitium
  PFI = (PCP - PPI + POS - PPC) * CPF
Component pulmonary_interstitial_free_fluid_volume
  values: VPF1 = VPF1_init litre
  DFZ = PFI - PLF
  DFP = DFZ
  d(VPF1)/dtime = DFP
  VPF = {0.001 if VPF1 < 0.001; otherwise VPF1}
Component pulmonary_interstitial_fluid_pressure
  PPI = 2 - 0.15 / VPF
Component concentration_of_protein_in_pulmonary_interstitium
  values: PPR1 = PPR1_init gram
  PPZ = PPN - PPO
  PPD = PPZ
  d(PPR1)/dtime = PPD
  PPR = {0.025 if PPR1 < 0.025; otherwise PPR1}
  CPN = PPR / VPF
Component colloid_osmotic_pressure_of_pulmonary_interstitium
  POS = CPN * 0.4
Component protein_leakage_into_pulmonary_interstitium
  PPN = (CPP - CPN) * 0.000225
Component lung_lymphatic_protein_flow
  PLF = (PPI + 11) * 0.0003
  PPO = PLF * CPN